ganoderic acid
Mus musculus, Comparative Toxicogenomics Database, MeSH C556862

Effects on cell and tissue processes:
- [Dietary Fats co-treated with ganoderic acid] affects metabolic process (PMID 29852127)
